N-acetyl-4-benzoquinoneimine
Mus musculus, Comparative Toxicogenomics Database, MeSH C028473

N-acetyl-4-benzoquinoneimine affects the metabolism of protein:
- Keap1 (PMID 18785192)

N-acetyl-4-benzoquinoneimine affects the localization of protein:
- Nfe2l2 (PMID 18785192)

N-acetyl-4-benzoquinoneimine results in increased activity of protein:
- Nfe2l2 (PMID 18785192)

N-acetyl-4-benzoquinoneimine results in increased expression of mRNA:
- Nqo1 (PMID 18785192)

Interactions in context:
- CYP1A2 protein results in increased chemical synthesis of and results in increased abundance of N-acetyl-4-benzoquinoneimine (PMID 19679878)
- CYP2E1 protein results in increased chemical synthesis of and results in increased abundance of N-acetyl-4-benzoquinoneimine (PMID 19679878)
- GPX1 protein affects the susceptibility to N-acetyl-4-benzoquinoneimine (PMID 16636302)
- [GPX1 protein co-treated with SOD1 protein] affects the susceptibility to N-acetyl-4-benzoquinoneimine (PMID 16636302)
- KEAP1 protein inhibits the reaction [NQO1 protein results in increased metabolism of N-acetyl-4-benzoquinoneimine] (PMID 19246624)
- NFE2L2 protein affects the reaction [N-acetyl-4-benzoquinoneimine results in increased expression of NQO1 mRNA] (PMID 18785192)
- NFE2L2 protein promotes the reaction [NQO1 protein results in increased metabolism of N-acetyl-4-benzoquinoneimine] (PMID 19246624)
- NQO1 protein results in increased metabolism of N-acetyl-4-benzoquinoneimine (PMID 19246624)
- TRPA1 affects the susceptibility to N-acetyl-4-benzoquinoneimine (PMID 20720158)

Effects on cell and tissue processes:
- [Acetaminophen results in increased toxin biosynthetic process] which results in increased chemical synthesis of N-acetyl-4-benzoquinoneimine, in Kidney (PMID 35243748)
- [[Resveratrol results in decreased xenobiotic metabolic process] which results in decreased metabolism of Acetaminophen] which results in decreased abundance of N-acetyl-4-benzoquinoneimine, in Microsomes, Liver (PMID 25956474)
- [tanshinone results in increased xenobiotic metabolic process] which results in increased export of N-acetyl-4-benzoquinoneimine, in Kidney (PMID 35243748)
